mrap (ZFIN:ZDB-GENE-060503-387)
Organism: Danio rerio
Type: Gene Ontology causal activity model

Annotated activities:
- mrap has melanocortin receptor binding [PMID 26752246]
- mrap acts causally upstream of or within positive regulation of adenylate cyclase-activating G protein-coupled receptor signaling pathway [PMID 20138960]
- mrap acts causally upstream of or within protein localization to cell surface [PMID 20138960]
- mrap has peptide hormone binding [PMID 26752246]
Other statements:
- mrap (contributes to corticotropin receptor activity) [PMID 20138960]
- mrap (located in plasma membrane) [PMID 20138960]